TLCD1 (Homo sapiens): relations recorded in Comparative Toxicogenomics Database
Pathway Commons computed the links between genes from records about chemicals. Many just mean that two genes share a chemical or a treatment in the cited papers.

TLCD1 has its expression controlled by PIK3CA [PMID 20453058].
TLCD1 is affected by (-)-demecolcine [PMID 23649840]; (-)-epigallocatechin 3-gallate [PMID 22079256]; BKM120 [PMID 36139627]; Lactic Acid [PMID 30851411]; N-Nitrosopyrrolidine [PMID 32234424]; Vincristine [PMID 23649840]; aristolochic acid A [PMID 33212167]; atrazine [PMID 22378314]; benzo[a]pyrene [PMID 27901495]; bis(2-chloroethyl) sulfide [PMID 25102026]; cadmium atom [PMID 35301059]; cisplatin [PMID 27392435]; copper(II) sulfate [PMID 19549813]; coumestrol [PMID 19167446]; iron dichloride [PMID 35984750]; methylarsonous acid [PMID 23487506]; nickel sulfate [PMID 22714537]; paracetamol [PMID 19420014, 26690555]; potassium chromate [PMID 22079256]; sodium arsenite [PMID 22714537]; sotorasib [PMID 36139627]; sunitinib [PMID 31533062]; thapsigargin [PMID 29453283]; trametinib [PMID 36139627]; tunicamycin [PMID 29453283].
TLCD1 is affected by valproic acid [PMID 17292431, 21427059, 25979313, 29154799].